# Dlg4-Lin7c-Mpp4 complex
Organism: Mus musculus
Source: CORUM 5.0

Subunits:
1. Dlg4
2. Lin7c
3. Mpp4